Scp2, sterol carrier protein 2, liver (Mus musculus)

Lipid-related gene in the LIPID MAPS Proteome Database (LMP000328). Gene ID 20280. UniProt P32020.

Synonyms: AA409774; AA409893; C76618; C79031; NSL-TP; SCP-2; SCP-X; SCPX; ns-LTP
Alternate names: non-specific lipid-transfer protein; SCP-chi; sterol carrier protein X; propanoyl-CoA C-acyltransferase; nonspecific lipid transfer protein
Map Location: 4 C7 4 50.2 cM
EC Number: 2.3.1.176
Catalytic Activity: 3-alpha,7-alpha,12-alpha-trihydroxy-5-beta- cholanoyl-CoA + propanoyl-CoA = CoA + 3-alpha,7-alpha,12-alpha- trihydroxy-24-oxo-5-beta-cholestanoyl-CoA.
Function: Mediates in vitro the transfer of all common phospholipids, cholesterol and gangliosides between membranes. May play a role in regulating steroidogenesis.
Similarity: Contains 1 SCP2 domain. {ECO:0000305}.
Similarity: In the N-terminal section; belongs to the thiolase family. {ECO:0000305}.
Subcellular Location: Cytoplasm. Note=Cytoplasmic in the liver and also associated with mitochondria especially in steroidogenic tissues.
Subcellular Location: Isoform SCP2: Mitochondrion.
Subcellular Location: Isoform SCPx: Peroxisome. Note=Interaction with PEX5 is essential for peroxisomal import. {ECO:0000250}.
Subunit: Interacts with PEX5. {ECO:0000250}.
Tissue Specificity: Present at low levels in all tissues examined but expressed predominantly in the liver.
KEGG pathways: PPAR signaling pathway; Peroxisome; Primary bile acid biosynthesis
GO function: cholesterol binding (IEA); long-chain fatty acyl-CoA binding (IEA); oleic acid binding (IEA); phosphatidylinositol transporter activity (IEA); propanoyl-CoA C-acyltransferase activity (IEA); propionyl-CoA C2-trimethyltridecanoyltransferase activity (TAS)
GO process: acyl-CoA metabolic process (TAS); inositol trisphosphate biosynthetic process (IEA); lipid hydroperoxide transport (IEA); peroxisome organization (IMP); positive regulation of intracellular cholesterol transport (IEA); positive regulation of steroid metabolic process (IEA); progesterone biosynthetic process (IEA); protein localization to plasma membrane (IEA)
GO component: extracellular vesicular exosome (IEA); mitochondrion (IDA); nucleus (IEA); peroxisome (TAS); protein complex (IEA)
Domains: SCP2 sterol-binding domain; Thiolase, C-terminal; Thiolase, N-terminal; Thiolase, acyl-enzyme intermediate active site; Thiolase, conserved site; Thiolase-like; Thiolase-like, subgroup